Pathway: L-histidine biosynthesis
Organism: Staphylococcus aureus (strain bovine RF122 / ET3-1)

Class: Amino-acid biosynthesis

Sub-pathway: L-histidine from 5-phospho-alpha-D-ribose 1-diphosphate
Step 1 of 9: ATP phosphoribosyltransferase, gene hisG (SAB2555c), UniProt Q2YZB3, EC 2.4.2.17
  1-(5-phospho-beta-D-ribosyl)-ATP + diphosphate = 5-phospho-alpha-D-ribose 1-diphosphate + ATP [RHEA:18473]
  Location: Cytoplasm
  Evidence for the pathway: by sequence model
Step 1 of 9: ATP phosphoribosyltransferase regulatory subunit, gene hisZ (SAB2556c), UniProt Q2YZB2
  Location: Cytoplasm
  Function: Required for the first step of histidine biosynthesis. May allow the feedback regulation of ATP phosphoribosyltransferase activity by histidine.
  Evidence for the pathway: by sequence model
Step 4 of 9: 1-(5-phosphoribosyl)-5-[(5-phosphoribosylamino)methylideneamino] imidazole-4-carboxamide isomerase, gene hisA (SAB2550c), UniProt Q2YZ70, EC 5.3.1.16
  1-(5-phospho-beta-D-ribosyl)-5-[(5-phospho-beta-D-ribosylamino)methylideneamino]imidazole-4-carboxamide = 5-[(5-phospho-1-deoxy-D-ribulos-1-ylimino)methylamino]-1-(5-phospho-beta-D-ribosyl)imidazole-4-carboxamide [RHEA:15469]
  Location: Cytoplasm
  Evidence for the pathway: by sequence model
Step 5 of 9: Imidazole glycerol phosphate synthase subunit HisF, gene hisF (SAB2549c), UniProt Q2YZ71, EC 4.3.2.10
  5-[(5-phospho-1-deoxy-D-ribulos-1-ylimino)methylamino]-1-(5-phospho-beta-D-ribosyl)imidazole-4-carboxamide + L-glutamine = D-erythro-1-(imidazol-4-yl)glycerol 3-phosphate + 5-amino-1-(5-phospho-beta-D-ribosyl)imidazole-4-carboxamide + L-glutamate + H(+) [RHEA:24793]
  Location: Cytoplasm
  Function: IGPS catalyzes the conversion of PRFAR and glutamine to IGP, AICAR and glutamate. The HisF subunit catalyzes the cyclization activity that produces IGP and AICAR from PRFAR using the ammonia provided by the HisH subunit.
  Evidence for the pathway: by sequence model
Step 5 of 9: Imidazole glycerol phosphate synthase subunit HisH, gene hisH (SAB2551c), UniProt Q2YZ69, EC 4.3.2.10, 3.5.1.2
  5-[(5-phospho-1-deoxy-D-ribulos-1-ylimino)methylamino]-1-(5-phospho-beta-D-ribosyl)imidazole-4-carboxamide + L-glutamine = D-erythro-1-(imidazol-4-yl)glycerol 3-phosphate + 5-amino-1-(5-phospho-beta-D-ribosyl)imidazole-4-carboxamide + L-glutamate + H(+) [RHEA:24793]
  L-glutamine + H2O = L-glutamate + NH4(+) [RHEA:15889]
  Location: Cytoplasm
  Evidence for the pathway: by sequence model
Step 6 of 9: Imidazoleglycerol-phosphate dehydratase, gene hisB (SAB2552c), UniProt Q2YZ91, EC 4.2.1.19
  D-erythro-1-(imidazol-4-yl)glycerol 3-phosphate = 3-(imidazol-4-yl)-2-oxopropyl phosphate + H2O [RHEA:11040]
  Location: Cytoplasm
  Evidence for the pathway: by sequence model
Step 7 of 9: Histidinol-phosphate aminotransferase, gene hisC (SAB0673), UniProt Q2YSI3, EC 2.6.1.9
  L-histidinol phosphate + 2-oxoglutarate = 3-(imidazol-4-yl)-2-oxopropyl phosphate + L-glutamate [RHEA:23744]
  Cofactors: pyridoxal 5'-phosphate
  Evidence for the pathway: by sequence model
Step 9 of 9: Histidinol dehydrogenase, gene hisD (SAB2554c), UniProt Q2YZB4, EC 1.1.1.23
  L-histidinol + 2 NAD(+) + H2O = L-histidine + 2 NADH + 3 H(+) [RHEA:20641]
  Cofactors: Zn(2+)
  Evidence for the pathway: by sequence model
